4-(5-benzo(1,3)dioxol-5-yl-4-pyridin-2-yl-1H-imidazol-2-yl)benzamide (part 82 of 119)
Homo sapiens, Comparative Toxicogenomics Database, MeSH C459179

- [NOG protein co-treated with Panobinostat co-treated with dorsomorphin co-treated with 4-(5-benzo(1,3)dioxol-5-yl-4-pyridin-2-yl-1H-imidazol-2-yl)benzamide] results in decreased expression of NRG1 mRNA (PMID 27188386)
- [NOG protein co-treated with Panobinostat co-treated with dorsomorphin co-treated with 4-(5-benzo(1,3)dioxol-5-yl-4-pyridin-2-yl-1H-imidazol-2-yl)benzamide] results in decreased expression of NRIP3 mRNA (PMID 27188386)
- [NOG protein co-treated with Panobinostat co-treated with dorsomorphin co-treated with 4-(5-benzo(1,3)dioxol-5-yl-4-pyridin-2-yl-1H-imidazol-2-yl)benzamide] results in decreased expression of NRXN2 mRNA (PMID 27188386)
- [NOG protein co-treated with Panobinostat co-treated with dorsomorphin co-treated with 4-(5-benzo(1,3)dioxol-5-yl-4-pyridin-2-yl-1H-imidazol-2-yl)benzamide] results in decreased expression of NSD2 mRNA (PMID 27188386)
- [NOG protein co-treated with Panobinostat co-treated with dorsomorphin co-treated with 4-(5-benzo(1,3)dioxol-5-yl-4-pyridin-2-yl-1H-imidazol-2-yl)benzamide] results in decreased expression of NTN4 mRNA (PMID 27188386)
- [NOG protein co-treated with Panobinostat co-treated with dorsomorphin co-treated with 4-(5-benzo(1,3)dioxol-5-yl-4-pyridin-2-yl-1H-imidazol-2-yl)benzamide] results in decreased expression of OLA1 mRNA (PMID 27188386)
- [NOG protein co-treated with Panobinostat co-treated with dorsomorphin co-treated with 4-(5-benzo(1,3)dioxol-5-yl-4-pyridin-2-yl-1H-imidazol-2-yl)benzamide] results in decreased expression of OPRK1 mRNA (PMID 27188386)
- [NOG protein co-treated with Panobinostat co-treated with dorsomorphin co-treated with 4-(5-benzo(1,3)dioxol-5-yl-4-pyridin-2-yl-1H-imidazol-2-yl)benzamide] results in decreased expression of ORM1 mRNA (PMID 27188386)
- [NOG protein co-treated with Panobinostat co-treated with dorsomorphin co-treated with 4-(5-benzo(1,3)dioxol-5-yl-4-pyridin-2-yl-1H-imidazol-2-yl)benzamide] results in decreased expression of OTX2 mRNA (PMID 27188386)
- [NOG protein co-treated with Panobinostat co-treated with dorsomorphin co-treated with 4-(5-benzo(1,3)dioxol-5-yl-4-pyridin-2-yl-1H-imidazol-2-yl)benzamide] results in decreased expression of PAK3 mRNA (PMID 27188386)
- [NOG protein co-treated with Panobinostat co-treated with dorsomorphin co-treated with 4-(5-benzo(1,3)dioxol-5-yl-4-pyridin-2-yl-1H-imidazol-2-yl)benzamide] results in decreased expression of PAMR1 mRNA (PMID 27188386)
- [NOG protein co-treated with Panobinostat co-treated with dorsomorphin co-treated with 4-(5-benzo(1,3)dioxol-5-yl-4-pyridin-2-yl-1H-imidazol-2-yl)benzamide] results in decreased expression of PAX6 mRNA (PMID 27188386)
- [NOG protein co-treated with Panobinostat co-treated with dorsomorphin co-treated with 4-(5-benzo(1,3)dioxol-5-yl-4-pyridin-2-yl-1H-imidazol-2-yl)benzamide] results in decreased expression of PCDHB14 mRNA (PMID 27188386)
- [NOG protein co-treated with Panobinostat co-treated with dorsomorphin co-treated with 4-(5-benzo(1,3)dioxol-5-yl-4-pyridin-2-yl-1H-imidazol-2-yl)benzamide] results in decreased expression of PCM1 mRNA (PMID 27188386)
- [NOG protein co-treated with Panobinostat co-treated with dorsomorphin co-treated with 4-(5-benzo(1,3)dioxol-5-yl-4-pyridin-2-yl-1H-imidazol-2-yl)benzamide] results in decreased expression of PCMTD1 mRNA (PMID 27188386)
- [NOG protein co-treated with Panobinostat co-treated with dorsomorphin co-treated with 4-(5-benzo(1,3)dioxol-5-yl-4-pyridin-2-yl-1H-imidazol-2-yl)benzamide] results in decreased expression of PDE10A mRNA (PMID 27188386)
- [NOG protein co-treated with Panobinostat co-treated with dorsomorphin co-treated with 4-(5-benzo(1,3)dioxol-5-yl-4-pyridin-2-yl-1H-imidazol-2-yl)benzamide] results in decreased expression of PHIP mRNA (PMID 27188386)
- [NOG protein co-treated with Panobinostat co-treated with dorsomorphin co-treated with 4-(5-benzo(1,3)dioxol-5-yl-4-pyridin-2-yl-1H-imidazol-2-yl)benzamide] results in decreased expression of PHTF2 mRNA (PMID 27188386)
- [NOG protein co-treated with Panobinostat co-treated with dorsomorphin co-treated with 4-(5-benzo(1,3)dioxol-5-yl-4-pyridin-2-yl-1H-imidazol-2-yl)benzamide] results in decreased expression of PLEKHM3 mRNA (PMID 27188386)
- [NOG protein co-treated with Panobinostat co-treated with dorsomorphin co-treated with 4-(5-benzo(1,3)dioxol-5-yl-4-pyridin-2-yl-1H-imidazol-2-yl)benzamide] results in decreased expression of PLXNC1 mRNA (PMID 27188386)
- [NOG protein co-treated with Panobinostat co-treated with dorsomorphin co-treated with 4-(5-benzo(1,3)dioxol-5-yl-4-pyridin-2-yl-1H-imidazol-2-yl)benzamide] results in decreased expression of POLI mRNA (PMID 27188386)
- [NOG protein co-treated with Panobinostat co-treated with dorsomorphin co-treated with 4-(5-benzo(1,3)dioxol-5-yl-4-pyridin-2-yl-1H-imidazol-2-yl)benzamide] results in decreased expression of PON1 mRNA (PMID 27188386)
- [NOG protein co-treated with Panobinostat co-treated with dorsomorphin co-treated with 4-(5-benzo(1,3)dioxol-5-yl-4-pyridin-2-yl-1H-imidazol-2-yl)benzamide] results in decreased expression of POPDC3 mRNA (PMID 27188386)
- [NOG protein co-treated with Panobinostat co-treated with dorsomorphin co-treated with 4-(5-benzo(1,3)dioxol-5-yl-4-pyridin-2-yl-1H-imidazol-2-yl)benzamide] results in decreased expression of POU3F1 mRNA (PMID 27188386)
- [NOG protein co-treated with Panobinostat co-treated with dorsomorphin co-treated with 4-(5-benzo(1,3)dioxol-5-yl-4-pyridin-2-yl-1H-imidazol-2-yl)benzamide] results in decreased expression of PPM1A mRNA (PMID 27188386)
- [NOG protein co-treated with Panobinostat co-treated with dorsomorphin co-treated with 4-(5-benzo(1,3)dioxol-5-yl-4-pyridin-2-yl-1H-imidazol-2-yl)benzamide] results in decreased expression of PPOX mRNA (PMID 27188386)
- [NOG protein co-treated with Panobinostat co-treated with dorsomorphin co-treated with 4-(5-benzo(1,3)dioxol-5-yl-4-pyridin-2-yl-1H-imidazol-2-yl)benzamide] results in decreased expression of PPP1R9A mRNA (PMID 27188386)
- [NOG protein co-treated with Panobinostat co-treated with dorsomorphin co-treated with 4-(5-benzo(1,3)dioxol-5-yl-4-pyridin-2-yl-1H-imidazol-2-yl)benzamide] results in decreased expression of PPP2R2B mRNA (PMID 27188386)
- [NOG protein co-treated with Panobinostat co-treated with dorsomorphin co-treated with 4-(5-benzo(1,3)dioxol-5-yl-4-pyridin-2-yl-1H-imidazol-2-yl)benzamide] results in decreased expression of PRDM16 mRNA (PMID 27188386)
- [NOG protein co-treated with Panobinostat co-treated with dorsomorphin co-treated with 4-(5-benzo(1,3)dioxol-5-yl-4-pyridin-2-yl-1H-imidazol-2-yl)benzamide] results in decreased expression of PROK2 mRNA (PMID 27188386)
- [NOG protein co-treated with Panobinostat co-treated with dorsomorphin co-treated with 4-(5-benzo(1,3)dioxol-5-yl-4-pyridin-2-yl-1H-imidazol-2-yl)benzamide] results in decreased expression of PRSS23 mRNA (PMID 27188386)
- [NOG protein co-treated with Panobinostat co-treated with dorsomorphin co-treated with 4-(5-benzo(1,3)dioxol-5-yl-4-pyridin-2-yl-1H-imidazol-2-yl)benzamide] results in decreased expression of PRUNE2 mRNA (PMID 27188386)
- [NOG protein co-treated with Panobinostat co-treated with dorsomorphin co-treated with 4-(5-benzo(1,3)dioxol-5-yl-4-pyridin-2-yl-1H-imidazol-2-yl)benzamide] results in decreased expression of PTGS1 mRNA (PMID 27188386)
- [NOG protein co-treated with Panobinostat co-treated with dorsomorphin co-treated with 4-(5-benzo(1,3)dioxol-5-yl-4-pyridin-2-yl-1H-imidazol-2-yl)benzamide] results in decreased expression of PTPN5 mRNA (PMID 27188386)
- [NOG protein co-treated with Panobinostat co-treated with dorsomorphin co-treated with 4-(5-benzo(1,3)dioxol-5-yl-4-pyridin-2-yl-1H-imidazol-2-yl)benzamide] results in decreased expression of PTPRN2 mRNA (PMID 27188386)
- [NOG protein co-treated with Panobinostat co-treated with dorsomorphin co-treated with 4-(5-benzo(1,3)dioxol-5-yl-4-pyridin-2-yl-1H-imidazol-2-yl)benzamide] results in decreased expression of PTPRO mRNA (PMID 27188386)
- [NOG protein co-treated with Panobinostat co-treated with dorsomorphin co-treated with 4-(5-benzo(1,3)dioxol-5-yl-4-pyridin-2-yl-1H-imidazol-2-yl)benzamide] results in decreased expression of PURG mRNA (PMID 27188386)
- [NOG protein co-treated with Panobinostat co-treated with dorsomorphin co-treated with 4-(5-benzo(1,3)dioxol-5-yl-4-pyridin-2-yl-1H-imidazol-2-yl)benzamide] results in decreased expression of RAB33A mRNA (PMID 27188386)
- [NOG protein co-treated with Panobinostat co-treated with dorsomorphin co-treated with 4-(5-benzo(1,3)dioxol-5-yl-4-pyridin-2-yl-1H-imidazol-2-yl)benzamide] results in decreased expression of RAB3IP mRNA (PMID 27188386)
- [NOG protein co-treated with Panobinostat co-treated with dorsomorphin co-treated with 4-(5-benzo(1,3)dioxol-5-yl-4-pyridin-2-yl-1H-imidazol-2-yl)benzamide] results in decreased expression of RASA2 mRNA (PMID 27188386)
- [NOG protein co-treated with Panobinostat co-treated with dorsomorphin co-treated with 4-(5-benzo(1,3)dioxol-5-yl-4-pyridin-2-yl-1H-imidazol-2-yl)benzamide] results in decreased expression of RASSF10 mRNA (PMID 27188386)
- [NOG protein co-treated with Panobinostat co-treated with dorsomorphin co-treated with 4-(5-benzo(1,3)dioxol-5-yl-4-pyridin-2-yl-1H-imidazol-2-yl)benzamide] results in decreased expression of RAX mRNA (PMID 27188386)
- [NOG protein co-treated with Panobinostat co-treated with dorsomorphin co-treated with 4-(5-benzo(1,3)dioxol-5-yl-4-pyridin-2-yl-1H-imidazol-2-yl)benzamide] results in decreased expression of RBFOX3 mRNA (PMID 27188386)
- [NOG protein co-treated with Panobinostat co-treated with dorsomorphin co-treated with 4-(5-benzo(1,3)dioxol-5-yl-4-pyridin-2-yl-1H-imidazol-2-yl)benzamide] results in decreased expression of RBM24 mRNA (PMID 27188386)
- [NOG protein co-treated with Panobinostat co-treated with dorsomorphin co-treated with 4-(5-benzo(1,3)dioxol-5-yl-4-pyridin-2-yl-1H-imidazol-2-yl)benzamide] results in decreased expression of RDM1 mRNA (PMID 27188386)
- [NOG protein co-treated with Panobinostat co-treated with dorsomorphin co-treated with 4-(5-benzo(1,3)dioxol-5-yl-4-pyridin-2-yl-1H-imidazol-2-yl)benzamide] results in decreased expression of RFX3 mRNA (PMID 27188386)
- [NOG protein co-treated with Panobinostat co-treated with dorsomorphin co-treated with 4-(5-benzo(1,3)dioxol-5-yl-4-pyridin-2-yl-1H-imidazol-2-yl)benzamide] results in decreased expression of RGMA mRNA (PMID 27188386)
- [NOG protein co-treated with Panobinostat co-treated with dorsomorphin co-treated with 4-(5-benzo(1,3)dioxol-5-yl-4-pyridin-2-yl-1H-imidazol-2-yl)benzamide] results in decreased expression of RHOH mRNA (PMID 27188386)
- [NOG protein co-treated with Panobinostat co-treated with dorsomorphin co-treated with 4-(5-benzo(1,3)dioxol-5-yl-4-pyridin-2-yl-1H-imidazol-2-yl)benzamide] results in decreased expression of RMST mRNA (PMID 27188386)
- [NOG protein co-treated with Panobinostat co-treated with dorsomorphin co-treated with 4-(5-benzo(1,3)dioxol-5-yl-4-pyridin-2-yl-1H-imidazol-2-yl)benzamide] results in decreased expression of RNF175 mRNA (PMID 27188386)
- [NOG protein co-treated with Panobinostat co-treated with dorsomorphin co-treated with 4-(5-benzo(1,3)dioxol-5-yl-4-pyridin-2-yl-1H-imidazol-2-yl)benzamide] results in decreased expression of RNF182 mRNA (PMID 27188386)
- [NOG protein co-treated with Panobinostat co-treated with dorsomorphin co-treated with 4-(5-benzo(1,3)dioxol-5-yl-4-pyridin-2-yl-1H-imidazol-2-yl)benzamide] results in decreased expression of ROBO2 mRNA (PMID 27188386)
- [NOG protein co-treated with Panobinostat co-treated with dorsomorphin co-treated with 4-(5-benzo(1,3)dioxol-5-yl-4-pyridin-2-yl-1H-imidazol-2-yl)benzamide] results in decreased expression of RPL31 mRNA (PMID 27188386)
- [NOG protein co-treated with Panobinostat co-treated with dorsomorphin co-treated with 4-(5-benzo(1,3)dioxol-5-yl-4-pyridin-2-yl-1H-imidazol-2-yl)benzamide] results in decreased expression of RPS6KA6 mRNA (PMID 27188386)
- [NOG protein co-treated with Panobinostat co-treated with dorsomorphin co-treated with 4-(5-benzo(1,3)dioxol-5-yl-4-pyridin-2-yl-1H-imidazol-2-yl)benzamide] results in decreased expression of RRAGD mRNA (PMID 27188386)
- [NOG protein co-treated with Panobinostat co-treated with dorsomorphin co-treated with 4-(5-benzo(1,3)dioxol-5-yl-4-pyridin-2-yl-1H-imidazol-2-yl)benzamide] results in decreased expression of RSPO2 mRNA (PMID 27188386)
- [NOG protein co-treated with Panobinostat co-treated with dorsomorphin co-treated with 4-(5-benzo(1,3)dioxol-5-yl-4-pyridin-2-yl-1H-imidazol-2-yl)benzamide] results in decreased expression of RTN1 mRNA (PMID 27188386)
- [NOG protein co-treated with Panobinostat co-treated with dorsomorphin co-treated with 4-(5-benzo(1,3)dioxol-5-yl-4-pyridin-2-yl-1H-imidazol-2-yl)benzamide] results in decreased expression of RYR3 mRNA (PMID 27188386)
- [NOG protein co-treated with Panobinostat co-treated with dorsomorphin co-treated with 4-(5-benzo(1,3)dioxol-5-yl-4-pyridin-2-yl-1H-imidazol-2-yl)benzamide] results in decreased expression of S1PR3 mRNA (PMID 27188386)
- [NOG protein co-treated with Panobinostat co-treated with dorsomorphin co-treated with 4-(5-benzo(1,3)dioxol-5-yl-4-pyridin-2-yl-1H-imidazol-2-yl)benzamide] results in decreased expression of SALL2 mRNA (PMID 27188386)
- [NOG protein co-treated with Panobinostat co-treated with dorsomorphin co-treated with 4-(5-benzo(1,3)dioxol-5-yl-4-pyridin-2-yl-1H-imidazol-2-yl)benzamide] results in decreased expression of SALL3 mRNA (PMID 27188386)
- [NOG protein co-treated with Panobinostat co-treated with dorsomorphin co-treated with 4-(5-benzo(1,3)dioxol-5-yl-4-pyridin-2-yl-1H-imidazol-2-yl)benzamide] results in decreased expression of SCCPDH mRNA (PMID 27188386)
- [NOG protein co-treated with Panobinostat co-treated with dorsomorphin co-treated with 4-(5-benzo(1,3)dioxol-5-yl-4-pyridin-2-yl-1H-imidazol-2-yl)benzamide] results in decreased expression of SCN7A mRNA (PMID 27188386)
- [NOG protein co-treated with Panobinostat co-treated with dorsomorphin co-treated with 4-(5-benzo(1,3)dioxol-5-yl-4-pyridin-2-yl-1H-imidazol-2-yl)benzamide] results in decreased expression of SCUBE2 mRNA (PMID 27188386)
- [NOG protein co-treated with Panobinostat co-treated with dorsomorphin co-treated with 4-(5-benzo(1,3)dioxol-5-yl-4-pyridin-2-yl-1H-imidazol-2-yl)benzamide] results in decreased expression of SEMA5A mRNA (PMID 27188386)
- [NOG protein co-treated with Panobinostat co-treated with dorsomorphin co-treated with 4-(5-benzo(1,3)dioxol-5-yl-4-pyridin-2-yl-1H-imidazol-2-yl)benzamide] results in decreased expression of SEMA6D mRNA (PMID 27188386)
- [NOG protein co-treated with Panobinostat co-treated with dorsomorphin co-treated with 4-(5-benzo(1,3)dioxol-5-yl-4-pyridin-2-yl-1H-imidazol-2-yl)benzamide] results in decreased expression of SERPINF1 mRNA (PMID 27188386)
- [NOG protein co-treated with Panobinostat co-treated with dorsomorphin co-treated with 4-(5-benzo(1,3)dioxol-5-yl-4-pyridin-2-yl-1H-imidazol-2-yl)benzamide] results in decreased expression of SESTD1 mRNA (PMID 27188386)
- [NOG protein co-treated with Panobinostat co-treated with dorsomorphin co-treated with 4-(5-benzo(1,3)dioxol-5-yl-4-pyridin-2-yl-1H-imidazol-2-yl)benzamide] results in decreased expression of SFMBT1 mRNA (PMID 27188386)
- [NOG protein co-treated with Panobinostat co-treated with dorsomorphin co-treated with 4-(5-benzo(1,3)dioxol-5-yl-4-pyridin-2-yl-1H-imidazol-2-yl)benzamide] results in decreased expression of SFRP1 mRNA (PMID 27188386)
- [NOG protein co-treated with Panobinostat co-treated with dorsomorphin co-treated with 4-(5-benzo(1,3)dioxol-5-yl-4-pyridin-2-yl-1H-imidazol-2-yl)benzamide] results in decreased expression of SFRP2 mRNA (PMID 27188386)
- [NOG protein co-treated with Panobinostat co-treated with dorsomorphin co-treated with 4-(5-benzo(1,3)dioxol-5-yl-4-pyridin-2-yl-1H-imidazol-2-yl)benzamide] results in decreased expression of SHC3 mRNA (PMID 27188386)
- [NOG protein co-treated with Panobinostat co-treated with dorsomorphin co-treated with 4-(5-benzo(1,3)dioxol-5-yl-4-pyridin-2-yl-1H-imidazol-2-yl)benzamide] results in decreased expression of SHISA2 mRNA (PMID 27188386)
- [NOG protein co-treated with Panobinostat co-treated with dorsomorphin co-treated with 4-(5-benzo(1,3)dioxol-5-yl-4-pyridin-2-yl-1H-imidazol-2-yl)benzamide] results in decreased expression of SHISA6 mRNA (PMID 27188386)
- [NOG protein co-treated with Panobinostat co-treated with dorsomorphin co-treated with 4-(5-benzo(1,3)dioxol-5-yl-4-pyridin-2-yl-1H-imidazol-2-yl)benzamide] results in decreased expression of SIX3 mRNA (PMID 27188386)
- [NOG protein co-treated with Panobinostat co-treated with dorsomorphin co-treated with 4-(5-benzo(1,3)dioxol-5-yl-4-pyridin-2-yl-1H-imidazol-2-yl)benzamide] results in decreased expression of SIX6 mRNA (PMID 27188386)
- [NOG protein co-treated with Panobinostat co-treated with dorsomorphin co-treated with 4-(5-benzo(1,3)dioxol-5-yl-4-pyridin-2-yl-1H-imidazol-2-yl)benzamide] results in decreased expression of SLC16A14 mRNA (PMID 27188386)
- [NOG protein co-treated with Panobinostat co-treated with dorsomorphin co-treated with 4-(5-benzo(1,3)dioxol-5-yl-4-pyridin-2-yl-1H-imidazol-2-yl)benzamide] results in decreased expression of SLC25A53 mRNA (PMID 27188386)
- [NOG protein co-treated with Panobinostat co-treated with dorsomorphin co-treated with 4-(5-benzo(1,3)dioxol-5-yl-4-pyridin-2-yl-1H-imidazol-2-yl)benzamide] results in decreased expression of SLC27A2 mRNA (PMID 27188386)
- [NOG protein co-treated with Panobinostat co-treated with dorsomorphin co-treated with 4-(5-benzo(1,3)dioxol-5-yl-4-pyridin-2-yl-1H-imidazol-2-yl)benzamide] results in decreased expression of SLC6A8 mRNA (PMID 27188386)
- [NOG protein co-treated with Panobinostat co-treated with dorsomorphin co-treated with 4-(5-benzo(1,3)dioxol-5-yl-4-pyridin-2-yl-1H-imidazol-2-yl)benzamide] results in decreased expression of SLC9B2 mRNA (PMID 27188386)
- [NOG protein co-treated with Panobinostat co-treated with dorsomorphin co-treated with 4-(5-benzo(1,3)dioxol-5-yl-4-pyridin-2-yl-1H-imidazol-2-yl)benzamide] results in decreased expression of SMAD2 mRNA (PMID 27188386)
- [NOG protein co-treated with Panobinostat co-treated with dorsomorphin co-treated with 4-(5-benzo(1,3)dioxol-5-yl-4-pyridin-2-yl-1H-imidazol-2-yl)benzamide] results in decreased expression of SMOC1 mRNA (PMID 27188386)
- [NOG protein co-treated with Panobinostat co-treated with dorsomorphin co-treated with 4-(5-benzo(1,3)dioxol-5-yl-4-pyridin-2-yl-1H-imidazol-2-yl)benzamide] results in decreased expression of SNX25 mRNA (PMID 27188386)
- [NOG protein co-treated with Panobinostat co-treated with dorsomorphin co-treated with 4-(5-benzo(1,3)dioxol-5-yl-4-pyridin-2-yl-1H-imidazol-2-yl)benzamide] results in decreased expression of SOCS3 mRNA (PMID 27188386)
- [NOG protein co-treated with Panobinostat co-treated with dorsomorphin co-treated with 4-(5-benzo(1,3)dioxol-5-yl-4-pyridin-2-yl-1H-imidazol-2-yl)benzamide] results in decreased expression of SORCS2 mRNA (PMID 27188386)
- [NOG protein co-treated with Panobinostat co-treated with dorsomorphin co-treated with 4-(5-benzo(1,3)dioxol-5-yl-4-pyridin-2-yl-1H-imidazol-2-yl)benzamide] results in decreased expression of SORD mRNA (PMID 27188386)
- [NOG protein co-treated with Panobinostat co-treated with dorsomorphin co-treated with 4-(5-benzo(1,3)dioxol-5-yl-4-pyridin-2-yl-1H-imidazol-2-yl)benzamide] results in decreased expression of SOX11 mRNA (PMID 27188386)
- [NOG protein co-treated with Panobinostat co-treated with dorsomorphin co-treated with 4-(5-benzo(1,3)dioxol-5-yl-4-pyridin-2-yl-1H-imidazol-2-yl)benzamide] results in decreased expression of SOX2 mRNA (PMID 27188386)
- [NOG protein co-treated with Panobinostat co-treated with dorsomorphin co-treated with 4-(5-benzo(1,3)dioxol-5-yl-4-pyridin-2-yl-1H-imidazol-2-yl)benzamide] results in decreased expression of SOX2-OT mRNA (PMID 27188386)
- [NOG protein co-treated with Panobinostat co-treated with dorsomorphin co-treated with 4-(5-benzo(1,3)dioxol-5-yl-4-pyridin-2-yl-1H-imidazol-2-yl)benzamide] results in decreased expression of SOX3 mRNA (PMID 27188386)
- [NOG protein co-treated with Panobinostat co-treated with dorsomorphin co-treated with 4-(5-benzo(1,3)dioxol-5-yl-4-pyridin-2-yl-1H-imidazol-2-yl)benzamide] results in decreased expression of SPAG9 mRNA (PMID 27188386)
- [NOG protein co-treated with Panobinostat co-treated with dorsomorphin co-treated with 4-(5-benzo(1,3)dioxol-5-yl-4-pyridin-2-yl-1H-imidazol-2-yl)benzamide] results in decreased expression of SRCIN1 mRNA (PMID 27188386)
- [NOG protein co-treated with Panobinostat co-treated with dorsomorphin co-treated with 4-(5-benzo(1,3)dioxol-5-yl-4-pyridin-2-yl-1H-imidazol-2-yl)benzamide] results in decreased expression of SSBP2 mRNA (PMID 27188386)
- [NOG protein co-treated with Panobinostat co-treated with dorsomorphin co-treated with 4-(5-benzo(1,3)dioxol-5-yl-4-pyridin-2-yl-1H-imidazol-2-yl)benzamide] results in decreased expression of ST6GALNAC5 mRNA (PMID 27188386)
- [NOG protein co-treated with Panobinostat co-treated with dorsomorphin co-treated with 4-(5-benzo(1,3)dioxol-5-yl-4-pyridin-2-yl-1H-imidazol-2-yl)benzamide] results in decreased expression of STK32A mRNA (PMID 27188386)
- [NOG protein co-treated with Panobinostat co-treated with dorsomorphin co-treated with 4-(5-benzo(1,3)dioxol-5-yl-4-pyridin-2-yl-1H-imidazol-2-yl)benzamide] results in decreased expression of STOX1 mRNA (PMID 27188386)
- [NOG protein co-treated with Panobinostat co-treated with dorsomorphin co-treated with 4-(5-benzo(1,3)dioxol-5-yl-4-pyridin-2-yl-1H-imidazol-2-yl)benzamide] results in decreased expression of SYNCRIP mRNA (PMID 27188386)
- [NOG protein co-treated with Panobinostat co-treated with dorsomorphin co-treated with 4-(5-benzo(1,3)dioxol-5-yl-4-pyridin-2-yl-1H-imidazol-2-yl)benzamide] results in decreased expression of SYT11 mRNA (PMID 27188386)
- [NOG protein co-treated with Panobinostat co-treated with dorsomorphin co-treated with 4-(5-benzo(1,3)dioxol-5-yl-4-pyridin-2-yl-1H-imidazol-2-yl)benzamide] results in decreased expression of SYTL2 mRNA (PMID 27188386)
- [NOG protein co-treated with Panobinostat co-treated with dorsomorphin co-treated with 4-(5-benzo(1,3)dioxol-5-yl-4-pyridin-2-yl-1H-imidazol-2-yl)benzamide] results in decreased expression of TBC1D30 mRNA (PMID 27188386)
- [NOG protein co-treated with Panobinostat co-treated with dorsomorphin co-treated with 4-(5-benzo(1,3)dioxol-5-yl-4-pyridin-2-yl-1H-imidazol-2-yl)benzamide] results in decreased expression of TDRKH mRNA (PMID 27188386)
- [NOG protein co-treated with Panobinostat co-treated with dorsomorphin co-treated with 4-(5-benzo(1,3)dioxol-5-yl-4-pyridin-2-yl-1H-imidazol-2-yl)benzamide] results in decreased expression of TGFBI mRNA (PMID 27188386)
- [NOG protein co-treated with Panobinostat co-treated with dorsomorphin co-treated with 4-(5-benzo(1,3)dioxol-5-yl-4-pyridin-2-yl-1H-imidazol-2-yl)benzamide] results in decreased expression of THAP2 mRNA (PMID 27188386)
- [NOG protein co-treated with Panobinostat co-treated with dorsomorphin co-treated with 4-(5-benzo(1,3)dioxol-5-yl-4-pyridin-2-yl-1H-imidazol-2-yl)benzamide] results in decreased expression of THAP9 mRNA (PMID 27188386)
- [NOG protein co-treated with Panobinostat co-treated with dorsomorphin co-treated with 4-(5-benzo(1,3)dioxol-5-yl-4-pyridin-2-yl-1H-imidazol-2-yl)benzamide] results in decreased expression of TLE4 mRNA (PMID 27188386)
- [NOG protein co-treated with Panobinostat co-treated with dorsomorphin co-treated with 4-(5-benzo(1,3)dioxol-5-yl-4-pyridin-2-yl-1H-imidazol-2-yl)benzamide] results in decreased expression of TMEM163 mRNA (PMID 27188386)
- [NOG protein co-treated with Panobinostat co-treated with dorsomorphin co-treated with 4-(5-benzo(1,3)dioxol-5-yl-4-pyridin-2-yl-1H-imidazol-2-yl)benzamide] results in decreased expression of TMEM169 mRNA (PMID 27188386)
- [NOG protein co-treated with Panobinostat co-treated with dorsomorphin co-treated with 4-(5-benzo(1,3)dioxol-5-yl-4-pyridin-2-yl-1H-imidazol-2-yl)benzamide] results in decreased expression of TMEM170B mRNA (PMID 27188386)
- [NOG protein co-treated with Panobinostat co-treated with dorsomorphin co-treated with 4-(5-benzo(1,3)dioxol-5-yl-4-pyridin-2-yl-1H-imidazol-2-yl)benzamide] results in decreased expression of TMEM178A mRNA (PMID 27188386)
- [NOG protein co-treated with Panobinostat co-treated with dorsomorphin co-treated with 4-(5-benzo(1,3)dioxol-5-yl-4-pyridin-2-yl-1H-imidazol-2-yl)benzamide] results in decreased expression of TMEM18 mRNA (PMID 27188386)
- [NOG protein co-treated with Panobinostat co-treated with dorsomorphin co-treated with 4-(5-benzo(1,3)dioxol-5-yl-4-pyridin-2-yl-1H-imidazol-2-yl)benzamide] results in decreased expression of TMEM74 mRNA (PMID 27188386)
- [NOG protein co-treated with Panobinostat co-treated with dorsomorphin co-treated with 4-(5-benzo(1,3)dioxol-5-yl-4-pyridin-2-yl-1H-imidazol-2-yl)benzamide] results in decreased expression of TMEM88 mRNA (PMID 27188386)
- [NOG protein co-treated with Panobinostat co-treated with dorsomorphin co-treated with 4-(5-benzo(1,3)dioxol-5-yl-4-pyridin-2-yl-1H-imidazol-2-yl)benzamide] results in decreased expression of TOX2 mRNA (PMID 27188386)
- [NOG protein co-treated with Panobinostat co-treated with dorsomorphin co-treated with 4-(5-benzo(1,3)dioxol-5-yl-4-pyridin-2-yl-1H-imidazol-2-yl)benzamide] results in decreased expression of TOX3 mRNA (PMID 27188386)
- [NOG protein co-treated with Panobinostat co-treated with dorsomorphin co-treated with 4-(5-benzo(1,3)dioxol-5-yl-4-pyridin-2-yl-1H-imidazol-2-yl)benzamide] results in decreased expression of TPBG mRNA (PMID 27188386)
- [NOG protein co-treated with Panobinostat co-treated with dorsomorphin co-treated with 4-(5-benzo(1,3)dioxol-5-yl-4-pyridin-2-yl-1H-imidazol-2-yl)benzamide] results in decreased expression of TRPC4 mRNA (PMID 27188386)
- [NOG protein co-treated with Panobinostat co-treated with dorsomorphin co-treated with 4-(5-benzo(1,3)dioxol-5-yl-4-pyridin-2-yl-1H-imidazol-2-yl)benzamide] results in decreased expression of TSHZ2 mRNA (PMID 27188386)
- [NOG protein co-treated with Panobinostat co-treated with dorsomorphin co-treated with 4-(5-benzo(1,3)dioxol-5-yl-4-pyridin-2-yl-1H-imidazol-2-yl)benzamide] results in decreased expression of TSPOAP1-AS1 mRNA (PMID 27188386)
- [NOG protein co-treated with Panobinostat co-treated with dorsomorphin co-treated with 4-(5-benzo(1,3)dioxol-5-yl-4-pyridin-2-yl-1H-imidazol-2-yl)benzamide] results in decreased expression of TSPOAP1 mRNA (PMID 27188386)
- [NOG protein co-treated with Panobinostat co-treated with dorsomorphin co-treated with 4-(5-benzo(1,3)dioxol-5-yl-4-pyridin-2-yl-1H-imidazol-2-yl)benzamide] results in decreased expression of TTLL6 mRNA (PMID 27188386)
- [NOG protein co-treated with Panobinostat co-treated with dorsomorphin co-treated with 4-(5-benzo(1,3)dioxol-5-yl-4-pyridin-2-yl-1H-imidazol-2-yl)benzamide] results in decreased expression of TVP23A mRNA (PMID 27188386)
- [NOG protein co-treated with Panobinostat co-treated with dorsomorphin co-treated with 4-(5-benzo(1,3)dioxol-5-yl-4-pyridin-2-yl-1H-imidazol-2-yl)benzamide] results in decreased expression of UNC5A mRNA (PMID 27188386)
- [NOG protein co-treated with Panobinostat co-treated with dorsomorphin co-treated with 4-(5-benzo(1,3)dioxol-5-yl-4-pyridin-2-yl-1H-imidazol-2-yl)benzamide] results in decreased expression of UQCC2 mRNA (PMID 27188386)
- [NOG protein co-treated with Panobinostat co-treated with dorsomorphin co-treated with 4-(5-benzo(1,3)dioxol-5-yl-4-pyridin-2-yl-1H-imidazol-2-yl)benzamide] results in decreased expression of USP49 mRNA (PMID 27188386)
- [NOG protein co-treated with Panobinostat co-treated with dorsomorphin co-treated with 4-(5-benzo(1,3)dioxol-5-yl-4-pyridin-2-yl-1H-imidazol-2-yl)benzamide] results in decreased expression of VAPA mRNA (PMID 27188386)
- [NOG protein co-treated with Panobinostat co-treated with dorsomorphin co-treated with 4-(5-benzo(1,3)dioxol-5-yl-4-pyridin-2-yl-1H-imidazol-2-yl)benzamide] results in decreased expression of WNT5A mRNA (PMID 27188386)
- [NOG protein co-treated with Panobinostat co-treated with dorsomorphin co-treated with 4-(5-benzo(1,3)dioxol-5-yl-4-pyridin-2-yl-1H-imidazol-2-yl)benzamide] results in decreased expression of WNT5B mRNA (PMID 27188386)
- [NOG protein co-treated with Panobinostat co-treated with dorsomorphin co-treated with 4-(5-benzo(1,3)dioxol-5-yl-4-pyridin-2-yl-1H-imidazol-2-yl)benzamide] results in decreased expression of YPEL1 mRNA (PMID 27188386)
- [NOG protein co-treated with Panobinostat co-treated with dorsomorphin co-treated with 4-(5-benzo(1,3)dioxol-5-yl-4-pyridin-2-yl-1H-imidazol-2-yl)benzamide] results in decreased expression of ZBTB16 mRNA (PMID 27188386)
- [NOG protein co-treated with Panobinostat co-treated with dorsomorphin co-treated with 4-(5-benzo(1,3)dioxol-5-yl-4-pyridin-2-yl-1H-imidazol-2-yl)benzamide] results in decreased expression of ZC3H12C mRNA (PMID 27188386)
- [NOG protein co-treated with Panobinostat co-treated with dorsomorphin co-treated with 4-(5-benzo(1,3)dioxol-5-yl-4-pyridin-2-yl-1H-imidazol-2-yl)benzamide] results in decreased expression of ZC3H6 mRNA (PMID 27188386)
- [NOG protein co-treated with Panobinostat co-treated with dorsomorphin co-treated with 4-(5-benzo(1,3)dioxol-5-yl-4-pyridin-2-yl-1H-imidazol-2-yl)benzamide] results in decreased expression of ZEB1 mRNA (PMID 27188386)
- [NOG protein co-treated with Panobinostat co-treated with dorsomorphin co-treated with 4-(5-benzo(1,3)dioxol-5-yl-4-pyridin-2-yl-1H-imidazol-2-yl)benzamide] results in decreased expression of ZFP14 mRNA (PMID 27188386)
- [NOG protein co-treated with Panobinostat co-treated with dorsomorphin co-treated with 4-(5-benzo(1,3)dioxol-5-yl-4-pyridin-2-yl-1H-imidazol-2-yl)benzamide] results in decreased expression of ZFP2 mRNA (PMID 27188386)
